A human disease entry

[Genes]
(PLS) CTSC (cathepsin C)
(Pycnodysostosis) CTSK (cathepsin K)

[Pathways]
Lysosome (hsa04142)
Apoptosis (hsa04210)

This disease is Lysosomal cysteine protease deficiencies.
KEGG disease H00425
Category: Inherited metabolic disorder, Lysosomal disease

Defects in lysosomal cysteine proteases (Cathepsins) are autosomal recessive lysosomal storage diseases. To date only following two human cathepsin deficiencies have been described, though there are eleven lysosomal cysteine proteases. Deficiency of cathepsin C leads to Papillon-Lefevre syndrome characterized by palmoplantar hyperkeratosis and severe early onset periodontitis. Deficiency of cathepsin K leads to pycnodysostosis characterized by osteosclerosis and short stature. Recent findings suggest a more expanded role for cathepsins in human biology.

[Parent group]
Lysosomal storage disease

[Subgroups]
Papillon-Lefevre syndrome (PLS)
Pycnodysostosis

[Classification]
Human diseases in ICD-11 classification > 05 Endocrine, nutritional or metabolic diseases > Metabolic disorders > Inborn errors of metabolism > 5C56  Lysosomal diseases

[Cross-references]
ICD-11: 5C56.Y
ICD-10: Q82.8
OMIM: 245000 265800

[References]
Winchester B. Lysosomal metabolism of glycoproteins. Glycobiology 15:1R-15R (2005) doi:10.1093/glycob/cwi041
Chapman HA et al. Emerging roles for cysteine proteases in human biology. Annu Rev Physiol 59:63-88 (1997) PMID:9074757
Nakajima K et al. Papillon-Lefevre syndrome and malignant melanoma. A high incidence of melanoma development in Japanese palmoplantar keratoderma patients. Dermatology 217:58-62 (2008) PMID:18401176 [CTSC]
Zhao Q et al. Cathepsin K: a therapeutic target for bone diseases. Biochem Biophys Res Commun 380:721-3 (2009) PMID:19338743 [CTSK]
